Relations of Homo sapiens ECEL1P1 in Comparative Toxicogenomics Database, through Pathway Commons

ECEL1P1 is affected by bisphenol A [PMID 33476716]; bisphenol F [PMID 33476716]; sodium arsenite [PMID 34032870].